Pathway: thiamine diphosphate biosynthesis
Organism: Staphylococcus aureus (strain COL)

Class: Cofactor biosynthesis

Member: Aminopyrimidine aminohydrolase, gene tenA (SACOL2086), UniProt Q5HEA5, EC 3.5.99.2
  4-amino-5-aminomethyl-2-methylpyrimidine + H2O = 4-amino-5-hydroxymethyl-2-methylpyrimidine + NH4(+) [RHEA:31799]
  thiamine + H2O = 5-(2-hydroxyethyl)-4-methylthiazole + 4-amino-5-hydroxymethyl-2-methylpyrimidine + H(+) [RHEA:17509]
  Evidence for the pathway: by similarity
Member: Probable tRNA sulfurtransferase, gene thiI (SACOL1764), UniProt Q5HF59, EC 2.8.1.4
  [ThiI sulfur-carrier protein]-S-sulfanyl-L-cysteine + a uridine in tRNA + 2 reduced [2Fe-2S]-[ferredoxin] + ATP + H(+) = [ThiI sulfur-carrier protein]-L-cysteine + a 4-thiouridine in tRNA + 2 oxidized [2Fe-2S]-[ferredoxin] + AMP + diphosphate [RHEA:24176]
  [ThiS sulfur-carrier protein]-C-terminal Gly-Gly-AMP + S-sulfanyl-L-cysteinyl-[cysteine desulfurase] + AH2 = [ThiS sulfur-carrier protein]-C-terminal-Gly-aminoethanethioate + L-cysteinyl-[cysteine desulfurase] + A + AMP + 2 H(+) [RHEA:43340]
  Location: Cytoplasm
  Function: Catalyzes the ATP-dependent transfer of a sulfur to tRNA to produce 4-thiouridine in position 8 of tRNAs, which functions as a near-UV photosensor. Also catalyzes the transfer of sulfur to the sulfur carrier protein ThiS, forming ThiS-thiocarboxylate. This is a step in the synthesis of thiazole, in the thiamine biosynthesis pathway. The sulfur is donated as persulfide by IscS.
  Evidence for the pathway: by sequence model

Sub-pathway: 4-methyl-5-(2-phosphoethyl)-thiazole from 5-(2-hydroxyethyl)-4-methylthiazole
Step 1 of 1: Hydroxyethylthiazole kinase, gene thiM (SACOL2084), UniProt Q5HEA7, EC 2.7.1.50
  5-(2-hydroxyethyl)-4-methylthiazole + ATP = 4-methyl-5-(2-phosphooxyethyl)-thiazole + ADP + H(+) [RHEA:24212]
  Cofactors: Mg(2+)
  Evidence for the pathway: by sequence model

Sub-pathway: thiamine phosphate from 4-amino-2-methyl-5-diphosphomethylpyrimidine and 4-methyl-5-(2-phosphoethyl)-thiazole
Step 1 of 1: Thiamine-phosphate synthase, gene thiE (SACOL2083), UniProt Q5HEA8, EC 2.5.1.3
  2-[(2R,5Z)-2-carboxy-4-methylthiazol-5(2H)-ylidene]ethyl phosphate + 4-amino-2-methyl-5-(diphosphooxymethyl)pyrimidine + 2 H(+) = thiamine phosphate + CO2 + diphosphate [RHEA:47844]
  2-(2-carboxy-4-methylthiazol-5-yl)ethyl phosphate + 4-amino-2-methyl-5-(diphosphooxymethyl)pyrimidine + 2 H(+) = thiamine phosphate + CO2 + diphosphate [RHEA:47848]
  4-methyl-5-(2-phosphooxyethyl)-thiazole + 4-amino-2-methyl-5-(diphosphooxymethyl)pyrimidine + H(+) = thiamine phosphate + diphosphate [RHEA:22328]
  Cofactors: Mg(2+)
  Evidence for the pathway: by sequence model
